Ortholog: NAD-dependent protein deacetylase/lipoamidase sirtuin 4
KEGG ortholog K11414
Symbol: SIRT4, SIR2L4
EC: 2.3.1.286, 2.3.1.313

Reactions catalysed:
- NAD+ + Histone N6-acetyl-L-lysine + H2O <=> Nicotinamide + Histone-L-lysine + O-Acetyl-ADP-ribose + H+ (R10633)
- NAD+ + Protein N6-acetyl-L-lysine + H2O <=> Nicotinamide + Protein lysine + O-Acetyl-ADP-ribose + H+ (R10634)

Pathways:
- Nicotinate and nicotinamide metabolism (map00760)
- Metabolic pathways (map01100)

Functional classification:
- KEGG Orthology (KO) > Brite Hierarchies > Protein families: genetic information processing > Chromosome and associated proteins
- Enzymes > 2. Transferases > 2.3  Acyltransferases > 2.3.1  Transferring groups other than aminoacyl groups > 2.3.1.286  protein acetyllysine N-acetyltransferase
- Enzymes > 2. Transferases > 2.3  Acyltransferases > 2.3.1  Transferring groups other than aminoacyl groups > 2.3.1.313  NAD-dependent lipoamidase
- Chromosome and associated proteins > Eukaryotic type > Histone modification proteins > HDACs (histone deacetylases) > SIRTs (sirtuins, class III HDACs)

Genes in model organisms:
- Homo sapiens (human): SIRT4
- Mus musculus (house mouse): Sirt4
- Drosophila melanogaster (fruit fly): Sirt4
- Caenorhabditis elegans (nematode): sir-2.3, sir-2.2
- Arabidopsis thaliana (thale cress): SRT2
- Rattus norvegicus (rat): Sirt4
- Danio rerio (zebrafish): sirt4
- Oryza sativa japonica (Japanese rice): 4351669

Cross-references:
- GO: 0034979 0106419

References:
- Csibi A et al. The mTORC1 pathway stimulates glutamine metabolism and cell proliferation by repressing SIRT4. Cell 153:840-54 (2013) doi:10.1016/j.cell.2013.04.023
